# yjjQ regulon

Organism: Escherichia coli str. K-12 substr. MG1655
Source: Abasy Atlas

Repressed targets (10):
- ybhL (b0786), predicted inner membrane protein: strong evidence
- yfiB (b2605), predicted outer membrane lipoprotein: strong evidence
- gfcA (b0987), predicted protein: strong evidence
- dgcN, diguanylate cyclase DgcN: strong evidence
- yciX (b4523), predicted protein: strong evidence
- flhC (b1891), FlhC: strong evidence
- ymiA (b4522), small predicted membrane protein: strong evidence
- flhD (b1892), FlhD: strong evidence
- ompC (b2215), OmpC: strong evidence
- yfiR (b2603), predicted periplasmic protein involved in swarming motility: strong evidence

Regulator gene: b4365, DNA-binding transcriptional repressor YjjQ
